# MAP4
Type: protein
Organism: Homo sapiens
Identifier: P27816
Protein name: Microtubule-associated protein 4

Curated causal relations that act on it:
1. CDK1 (Cyclin-dependent kinase 1) down-regulates MAP4 by phosphorylation at Ser787 (KAPEKRAsPSKPASA), Ser696 (PNKELPPsPEKKTKP).
  Evidence (PMID 9398320; Homo sapiens, HeLa cell): Map4 is phosphorylated by cdc2 kinase in mitotic hela/ phosphorylation by cdc2 kinase decreased the microtubule-stabilizing ability of map4, suggesting that there are critical phosphorylation sites among the five major cdc2 kinase-dependent phosphorylation sites [spots 4 (ser-696), 5, 6, 9, and 10 (ser-787)].
  Evidence (PMID 10791892; Homo sapiens): Ser787 in the proline-rich region of human map4 is a critical phosphorylation site that reduces its activity to promote tubulin polymerization. Phosphorylation on ser-787 negatively regulates map4 activity to promote microtubule assembly.
2. CDK1 (Cyclin-dependent kinase 1) down-regulates the activity of MAP4 by phosphorylation at Ser787 (KAPEKRAsPSKPASA).
  Evidence (PMID 10791892; Homo sapiens, HeLa cell): We have shown that MAP4 is phosphorylated in vivo in mitotic HeLa cells at eight sites. Five of these were phosphorylated by p34cdc2 kinase. Two of the five p34cdc2 kinase phosphorylation sites were shown to be Ser696 and Ser787 in the proline-rich region. Mutation of Ser787 to Glu strikingly reduced the MAP4's MT-polymerization activity, while Glu-mutation at Ser696 did not. These results suggest that Ser787 could be the critical phosphorylation site causing MTs to be dynamic at mitosis.
3. CHEK1 (Serine/threonine-protein kinase Chk1) destabilizes MAP4 by phosphorylation at Thr521 (MALGKDVtPPPETEV).
  Evidence (PMID 36991467; Homo sapiens): MAP4 is a novel target of FBXW7 via the phosphorylated threonine T521 modified by CHEK1 in ESCC. The threonine T521 of MAP4, which was phosphorylated by CHEK1, played a key role in the FBXW7-related degradation system.
4. MARK1 (Serine/threonine-protein kinase MARK1) down-regulates the activity of MAP4 by phosphorylation at Ser941 (NVRSKVGsTENIKHQ), Ser1073 (KAQAKVGsLDNVGHL), Ser928 (SRLATNTsAPDLKNV).
  Evidence (PMID 8631898; in vitro): Here we show that p110mark phosphorylates analogous KXGS sites in the microtubule binding domains of the neuronal MAP2 and the ubiquitous MAP4. Phosphorylation in vitro leads to the dissociation of MAP2 and MAP4 from microtubules and to a pronounced increase in dynamic instability.
5. TTK (Dual specificity protein kinase TTK) destabilizes MAP4 by phosphorylation at Thr927 (LSRLATNtSAPDLKN), Ser928 (SRLATNTsAPDLKNV).
  Evidence (PMID 31253867; Homo sapiens, HeLa cell): We further uncovered that Mps1 is a kinase of MAP4, and E7-MAP4 binding blocks Mps1 phosphorylation of MAP4, thereby interrupting phosphorylation-dependent MAP4 degradation.
6. CDK1 (Cyclin-dependent kinase 1) acts, with unknown effect, on MAP4 by phosphorylation at Ser696 (PNKELPPsPEKKTKP).
  Evidence (PMID 10791892; Homo sapiens, HeLa cell): We have shown that MAP4 is phosphorylated in vivo in mitotic HeLa cells at eight sites. Five of these were phosphorylated by p34cdc2 kinase. Two of the five p34cdc2 kinase phosphorylation sites were shown to be Ser696 and Ser787 in the proline-rich region